LMO4 (LIM domain only 4)
Signalling relations curated in SPIKE. Organism: Homo sapiens.

Downstream: LMO4 inhibits (-) BRCA1 by physical interaction [Sum EY 2002, PMID 11751867]
Interacts with: NFYC (Y2H) [PMID 20936779]; SEC24D (Y2H) [PMID 15231748]; TCF21 (Y2H) [PMID 15231748]; KPNA1 (IP) [PMID 15231748, 16713569]; LDB1 (IP) [PMID 15231748, 16713569]; ITSN1 (Y2H) [PMID 15231748]; SMAD9 (Y2H) [PMID 15231748]; BRCA1 (IP) [PMID 16713569]; TSEN15 (Y2H) [PMID 15231748]; DDB1 (Y2H) [PMID 15231748]; KIF3B (Y2H) [PMID 15231748]; CTBP1 (IP) [PMID 16713569]; RBBP8 [PMID 11751867]; PITPNB (Y2H) [PMID 15231748]; LDB2 (Y2H) [PMID 15231748]; TINAGL1 (Y2H) [PMID 15231748]; ZNF675 (Y2H) [PMID 15231748]